Organism: Pseudomonas aeruginosa PAO1
Location: Unknown
General function: cell wall organization

Protein: Pilin assembly chaperone CupE4 (cupE4, PA4651)